Reaction pattern (SMIRKS) and its reactant and product patterns
[#6:5]-[#6:3]([H])(-[#8:4]([H]))!@-[#6:2]([H])([H])-[#9,#17,#35,#53]
[#6:5]-[#6:3]([H])-1-[#6:2]([H])([H])-[#8:4]-1

Rule 1-Halo, 2-hydroxyaliphatic + 1-Hydroxy, 2-haloaliphatic > 1,2-Epoxyaliphatic: [#6:5]-[#6:3]([H])(-[#8:4]([H]))!@-[#6:2]([H])([H])-[#9,#17,#35,#53]>>[#6:5]-[#6:3]([H])-1-[#6:2]([H])([H])-[#8:4]-1